MNXR114003: 6-deoxotyphasterol,NADPH---hemoprotein reductase:oxygen oxidoreductase (7-oxatyphasterol-forming)

Reaction: 7-Oxatyphasterol (MNXM1369335) + 3 [Oxidized NADPH---hemoprotein reductase] (MNXM729103) + 4 H2O (WATER) = 3 [Reduced NADPH---hemoprotein reductase] (MNXM728239) + 6-Deoxotyphasterol (MNXM732429) + 3 O2 (MNXM735438)
Not balanced or not checked.
Compounds:
- 7-Oxatyphasterol (MNXM1369335; keggC:C17735), C28H48O5, charge 0, SMILES CC(C)[C@H](C)[C@@H](O)[C@H](O)[C@@H](C)C1CCC2C3COC(=O)C4C[C@H](O)CC[C@]4(C)C3CC[C@@]21C
- [Oxidized NADPH---hemoprotein reductase] (MNXM729103; keggC:C03161)
- H2O (WATER; mnx:WATER), H2O, charge 0, SMILES [H]O[H]
- [Reduced NADPH---hemoprotein reductase] (MNXM728239; keggC:C03024)
- 6-Deoxotyphasterol (MNXM732429; keggC:C15801), C28H50O3, charge 0, SMILES CC(C)[C@H](C)[C@@H](O)[C@H](O)[C@@H](C)[C@H]1CCC2[C@@H]3CC[C@H]4C[C@H](O)CC[C@]4(C)[C@H]3CC[C@@]21C
- O2 (MNXM735438; chebi:15379), O2, charge 0, SMILES O=O
EC numbers: 1.14.-.-

The same reaction in each source database:
- KEGG R10683 (6-deoxotyphasterol,NADPH---hemoprotein reductase:oxygen oxidoreductase (7-oxatyphasterol-forming)): 6-Deoxotyphasterol + 3 Oxygen + 3 [Reduced NADPH---hemoprotein reductase] <=> 7-Oxatyphasterol + 4 H2O + 3 [Oxidized NADPH---hemoprotein reductase]
